ADH5 (Alcohol dehydrogenase class-3, P11766), Homo sapiens
==========================================================

Lipid metabolism enzyme curated in SwissLipids (SLP:000000500). Curated reactions: 2.

- NAD+ + 20-hydroxy-(5Z,8Z,11Z,14Z)-eicosatetraenoate => NADH + H+ + 20-oxo-(5Z,8Z,11Z,14Z)-eicosatetraenoate [RHEA:39800]
- 20-oxo-(5Z,8Z,11Z,14Z)-eicosatetraenoate + H2O + NAD+ => 2 H+ + NADH + (5Z,8Z,11Z,14Z)-eicosatetraenedioate [RHEA:39804]